EC 3.1.21.B2: PAB0105 (BRENDA)

Ishikawa, K.; Watanabe, M.; Kuroita, T.; Uchiyama, I.; Bujnicki, J.; Kawakami, B.; Tanokura, M.; Kobayashi, I. Discovery of a novel restriction endonuclease by genome comparison and application of a wheat-germ-based cell-free translation assay PabI (5prime;-GTA/C) from the hyperthermophilic archaeon Pyrococcus abyssi (2005), Nucleic Acids Res., 33, 1-10 .
Organisms: Pyrococcus abyssi
Protein: PAB0105 (Q9V2B6)
Substrates and products: DNA + H2O -> ? (the restriction enzyme cleaves 5'-GTAC and leaves 3'-TA overhangs (5'-GTA/C))
Metals and ions: NaCl (the enzyme is active in NaCl concentrations ranging from 100 to 200 mM)
pH optimum: 6
Temperature range: 90 °C (active up to)
Names used: PAB0105; PabI

Wang, D.; Miyazono, K.I.; Tanokura, M. Tetrameric structure of the restriction DNA glycosylase R.PabI in complex with nonspecific double-stranded DNA (2016), Sci. Rep., 6, 35197-35197 .
Organisms: Pyrococcus abyssi
Protein: PAB0105 (Q9V2B6)
Substrates and products: DNA + H2O the enzyme forms a tetrameric structure to sandwich the double-stranded DNA and the tetrameric structure is stabilized by four salt bridges. The residues that form the salt bridges (R70 and D71) are essential for the enzyme to find the recognition sequence, The enzyme does not recognize 5'-GT-3', 5'-TA-3' and 5'-AC-3' steps in dsDNA except for 5'-GTAC-3'; products: (not stated)
Variants: R70D the mutation does not show an effect on the nonspecific dsDNA binding affinity. The mutations would prevent the tetramerization of the enzyme on nonspecific dsDNA due to the electrostatic repression of their side chains; Y68F the mutant enzyme possesses approximately the same base-specific DNA binding ability as the wild-type enzyme but has reduced DNA glycosylase activity. The mutations would prevent the tetramerization of the enzyme on nonspecific dsDNA due to the electrostatic repression of their side chains; Y68F/D71R the wild-type enzyme forms a tetramer with nonspecific dsDNA and the tetramerization is prevented by the D71R mutation. The mutations would prevent the tetramerization of the enzyme on nonspecific dsDNA due to the electrostatic repression of their side chains. The Y68F/D71R mutant would also prevent the tetramerization of the enzyme on nonspecific dsDNA due to the steric hindrance of the long side chain of D71R. The DNA glycosylase activity with the 24 bp dsDNA substrate is 74% compared with the mutant enzyme Y68Y (a mutant enzyme that possesses approximately the same base-specific DNA binding ability as the wild-type enzyme but has reduced DNA glycosylase activity). The activity with the 500 bp dsDNA substrate is 34% compared with the mutant enzyme Y68Y. The activity with the 3000 bp dsDNA substrate is 19% compared with the mutant enzyme Y68Y; Y68F/R26A the DNA glycosylase activity with the 24 bp dsDNA substrate is 65% compared with the mutant enzyme Y68Y (a mutant enzyme that possesses approximately the same base-specific DNA binding ability as the wild-type enzyme but has reduced DNA glycosylase activity). The activity with the 500 bp dsDNA substrate is 55% compared with the mutant enzyme Y68Y. The activity with the 3000 bp dsDNA substrate is 27% compared with the mutant enzyme Y68Y; Y68F/R70D the DNA glycosylase activity with the 24 bp dsDNA substrate is 127% compared with the mutant enzyme Y68Y (a mutant enzyme that possesses approximately the same base-specific DNA binding ability as the wild-type enzyme but has reduced DNA glycosylase activity). The activity with the 500 bp dsDNA substrate is 76% compared with the mutant enzyme Y68Y. The activity with the 3000 bp dsDNA substrate is 19% compared with the mutant enzyme Y68Y; Y68F/R70D/D71R the DNA glycosylase activity with the 24 bp dsDNA substrate is 105% compared with the mutant enzyme Y68Y (a mutant enzyme that possesses approximately the same base-specific DNA binding ability as the wild-type enzyme but has reduced DNA glycosylase activity). The activity with the 500 bp dsDNA substrate is 71% compared with the mutant enzyme Y68Y. The activity with the 3000 bp dsDNA substrate is 40% compared with the mutant enzyme Y68Y
Subunits: tetramer the enzyme forms a tetrameric structure to sandwich the double-stranded DNA and the tetrameric structure is stabilized by four salt bridges
Crystal structure: crystallization experiments with the mutant enzyme R32A/E63A-nonspecific dsDNA complex are performed using the sitting-drop vapour-diffusion method at 20°C. The crystals of the mutant enzyme R32A/E63A-nonspecific dsDNA complex are obtained using a reservoir solution of 0.2 M calcium acetate, 0.1 M imidazole (pH 8.0), and 10% PEG 8000.The structure of enzyme in complex with double-stranded DNA without the R.PabI recognition sequence is determined by X-ray crystallography. The 1.9 A resolution structure of the complex shows that the enzyme forms a tetrameric structure to sandwich the double-stranded DNA and the tetrameric structure is stabilized by four salt bridges
Names used: PAB0105

Fukuyo, M.; Nakano, T.; Zhang, Y.; Furuta, Y.; Ishikawa, K.; Watanabe-Matsui, M.; Yano, H.; Hamakawa, T.; Ide, H.; Kobayashi, I. Restriction-modification system with methyl-inhibited base excision and abasic-site cleavage activities (2015), Nucleic Acids Res., 43, 2841-2852 .
Organisms: Pyrococcus abyssi
Protein: PAB0105 (Q9V2B6)
Substrates and products: the enzyme also has DNA glycosylase activity that excises an adenine base in the recognition sequence (5'-GTAC). At the resulting apurinic/apyrimidinic (abasic) site its AP lyase activity generates an atypical strand break
Names used: R.PabI